MNXR99472: reaction in the MetaNetX namespace

Reaction: protoporphyrin IX (MNXM1364476) + Iron(II) mycobactin T (MNXM5791) = heme b (MNXM249) + a mycobactin (MNXM62700)
Not balanced or not checked.

The same reaction in each source database:
- BiGG FCLT2: 2 H+ + Protoheme C34H30FeN4O4 + Mycobactin T = Protoporphyrin + Iron(II) mycobactin T
